Pathway: N(7)-methylguanine-tRNA biosynthesis
Organism: Pseudomonas entomophila (strain DSM 28517 / CCUG 61470 / CECT 7985 / L48)

Class: tRNA modification

Member: tRNA (guanine-N(7)-)-methyltransferase, gene trmB (PSEEN0308), UniProt Q1IGD2, EC 2.1.1.33
  guanosine(46) in tRNA + S-adenosyl-L-methionine = N(7)-methylguanosine(46) in tRNA + S-adenosyl-L-homocysteine [RHEA:42708]
  Function: Catalyzes the formation of N(7)-methylguanine at position 46 (m7G46) in tRNA.
  Evidence for the pathway: by sequence model
